AZD6482
Type: synthetic organic

Targets:
- phosphatidylinositol-4,5-bisphosphate 3-kinase catalytic subunit alpha [PIK3CA] (inhibitor, inhibition; pIC50 6.1; human; PMID 22906130)
- phosphatidylinositol-4,5-bisphosphate 3-kinase catalytic subunit beta [PIK3CB] (inhibitor, inhibition; pIC50 8.0; human; PMID 22906130)
- phosphatidylinositol-4,5-bisphosphate 3-kinase catalytic subunit delta [PIK3CD] (inhibitor, inhibition; pIC50 7.1; human; PMID 22906130)
- phosphatidylinositol-4,5-bisphosphate 3-kinase catalytic subunit gamma [PIK3CG] (inhibitor, inhibition; pIC50 6.0; human; PMID 22906130)